A KEGG ortholog group

Functional classification
  KEGG Orthology (KO) > Brite Hierarchies > Protein families: signaling and cellular processes > Cytokines and neuropeptides
  Cytokines and neuropeptides > Cytokines > Chemokines

This ortholog is cytokine-like protein 1.
KEGG ortholog K25418
Symbol: CYTL1

Genes in model organisms
  Homo sapiens (human): CYTL1
  Mus musculus (house mouse): Cytl1
  Rattus norvegicus (rat): Cytl1
  Danio rerio (zebrafish): zmp:0000001268, cytl1

References
  Liu X et al. Molecular cloning and chromosomal mapping of a candidate cytokine gene selectively expressed in human CD34+ cells. Genomics 65:283-92 (2000) PMID:10857752
